Relations of Homo sapiens WARS2 in PathBank, through Pathway Commons
These relations were computed from reaction records, so a cited paper may support only one of the underlying steps.

WARS2 catalyses a step that precedes the step catalysed by ADSL; AK1; AMPD1; APRT; ASNS; DARS1; ENPP1; EPRS1; NARS1; PRPS1L1; SEPHS2.